2-amino-1,7-dimethylimidazo(4,5-g)quinoxaline
Homo sapiens, Comparative Toxicogenomics Database, MeSH C519626

Interactions in context:
- CYP1A1 protein results in increased oxidation of 2-amino-1,7-dimethylimidazo(4,5-g)quinoxaline (PMID 22118226)
- CYP1A2 protein results in increased oxidation of 2-amino-1,7-dimethylimidazo(4,5-g)quinoxaline (PMID 22118226)
- CYP1B1 protein results in increased oxidation of 2-amino-1,7-dimethylimidazo(4,5-g)quinoxaline (PMID 22118226)
